Resolution of protein-DNA cross-links by HMCES, BRIP1/FANCJ and SPRTN (Human).
Organism: Homo sapiens
Type: Gene Ontology causal activity model
Gene products: BRIP1, HMCES, SPRTN

Steps, upstream to downstream:
1. DNA-(abasic site) binding, enabled by HMCES [PMID 32492421, PMID 35450882, PMID 36608669]
   occurs in: replication fork [PMID 30554877, PMID 32492421]
   part of: protein-DNA covalent cross-linking repair (part of interstrand cross-link repair) [PMID 37519246, PMID 37950866]
   directly positively regulates (+) step 2 (HMCES protein-DNA covalent cross-linking activity) [PMID 32492421, PMID 35450882, PMID 36608669]

2. protein-DNA covalent cross-linking activity, enabled by HMCES [PMID 31235913, PMID 36608669]
   occurs in: replication fork [PMID 30554877, PMID 32492421]
   part of: protein-DNA covalent cross-linking repair (part of interstrand cross-link repair) [PMID 37519246, PMID 37950866]
   directly positively regulates (+) step 3 (BRIP1 5'-3' DNA helicase activity) [PMID 31235913, PMID 36608669]

3. 5'-3' DNA helicase activity, enabled by BRIP1 [PMID 36608669]
   occurs in: replication fork [PMID 36608669]
   part of: protein-DNA covalent cross-linking repair [PMID 36608669]
   directly positively regulates (+) step 4 (SPRTN metalloendopeptidase activity) [PMID 36608669]

4. metalloendopeptidase activity, enabled by SPRTN [PMID 36608669]
   occurs in: chromatin [PMID 27871366, PMID 32649882]
   part of: protein-DNA covalent cross-linking repair (part of interstrand cross-link repair) [PMID 36608669]